Organism: Arabidopsis thaliana
Source: AraCyc PMN 17

Reactions in order:
1. a long-chain fatty acid + coenzyme A + ATP => a long-chain acyl-CoA + pyrophosphate + AMP (EC 6.2.1.3)
   enzyme: long-chain-fatty-acid-CoA ligase, encoded by AT5G27600, AT4G11030, AT1G77590, AT2G04350, AT4G23850, AT2G47240, AT1G64400
   enzyme: acyl-CoA synthetase, encoded by AT3G05970, AT1G77590
   enzyme: long-chain-fatty-acid--CoA ligase, encoded by AT2G47245, AT1G20560
   enzyme: acyl-CoA synthetase, encoded by AT1G49430; evidence: PMID 0012177484, 14973169. Note: The Arabidopsis genome contains nine functional genes encoding long-chain acyl-CoA synthetase - LACS1, LACS2, LACS3, LACS4, LACS5, LACS6, LACS7, LACS8 and LACS9 [PMID 12177484]. Genetic and biochemical evidence have sorted the physiological roles of some of them. LACS2 is required for cutin biosynthesis. LACS2 was shown to activate the cutin monomer 16-hydroxypalmitate [PMID 14973169]. The resulted 16-hydroxypalmitoyl-CoA is a substrate for the second hydroxylation to yield another cutin monomer, 10,16-dihydroxypalmitate. The LACS2 mutant shows defects in the cutin layer. Mutant plants have reduced leaf size, reduced seed production, and lower rates of seed germination and seedling growth.
   enzyme: long-chain-fatty-acid-CoA ligase, encoded by AT1G49430; evidence: PMID 0012177484, 14973169. Note: The Arabidopsis genome contains nine functional genes encoding long-chain acyl-CoA synthetase - LACS1, LACS2, LACS3, LACS4, LACS5, LACS6, LACS7, LACS8 and LACS9 [PMID 12177484]. Genetic and biochemical evidence have sorted the physiological roles of some of them. LACS2 is required for cutin biosynthesis. LACS2 was shown to activate the cutin monomer 16-hydroxypalmitate [PMID 14973169]. The resulted 16-hydroxypalmitoyl-CoA is a substrate for the second hydroxylation to yield another cutin monomer, 10,16-dihydroxypalmitate. The LACS2 mutant shows defects in the cutin layer. Mutant plants have reduced leaf size, reduced seed production, and lower rates of seed germination and seedling growth.
   enzyme: acyl-CoA synthase, encoded by ACOS5 (AT1G62940); evidence: PMID 19218397. Note: ACOS5 (AT1G62940) is an acyl-CoA synthase and is preferentially expressed in the flowers. It is proposed to be involved in sporopollenin monomer biosynthesis. ACOS5 mutant produced no pollen in mature anthers. Pollen wall formation was severely compromised with an apparently lack of sporopollenin. In vitro enzyme assay of the recombinant protein indicated broad substrate specificity for medium- to long-chain fatty acids, with a preference for substituted fatty acids carrying a hydroxyl group at position C8 to C16 [PMID 19218397].

Genes (16): LACS7, LACS6, AT2G47245, LACS2, ACOS5, AT4G11030, LACS9, AAE1, LACS8, LACS4, LACS1, LACS3, AAE11, AAE7, AT3G06460, AAE13

The pathway described above is: long-chain fatty acid activation

Identifier: PWY-5143
Pathway class: Activation; Fatty Acid and Lipid Biosynthesis
Linked pathways: a long-chain acyl-CoA -> very long chain fatty acid biosynthesis I -> cuticular wax biosynthesis -> sphingolipid biosynthesis (plants) -> diacylglycerol and triacylglycerol biosynthesis; a fatty acid -> triacylglycerol degradation -> acyl-[acyl-carrier protein] thioesterase pathway
References: PMID 0012177484, 12177483, 12366803, 14973169

Summary:
Supporting evidence for this pathway in Arabidopsis thaliana col: This pathway is on the list of Common Viridiplantae Pathways (CVP) generated for the COMET project, which includes pathways that are thought to be present in all or most Viridiplantae species including algae. All UPP pathways are automatically imported into databases regardless of Pathologic predictions. Summary from MetaCyc: Fatty acids are often found in the cell in the activated form of an acyl-coA. Acyl-CoAs are used in the biosynthesis of many cellular products and components. In plants they are involved in the biosynthesis of membrane lipids, seed storage lipids, wax, cutins and suberin. Intracellular membranes are generally barriers for acyl-CoAs, preventing their movement within the cell. To circumvent this limitation, fatty acids are transported in their free form, and converted to acyl-CoAs while crossing the membrane by the enzymes acyl-CoA synthetases (ACS). These enzymes catalyze the esterification of fatty acids into the CoA thioesters concomitant with transport. In plant cells, ACS activity has been detected in plastids, oil bodies, peroxisomes, mitochondria, and the ER. The activated fatty-CoAs can be hydrolyzed back to free acids (see acyl-CoA hydrolysis). The Arabidopsis genome contains nine functional genes encoding long-chain acyl-CoA synthetase - AT2G47240, AT1G49430, AT1G64400, AT4G23850, AT4G11030, AT3G05970, AT5G27600, AT2G04350 and AT1G77590 [PMID 12177484]. Genetic and biochemical evidence have sorted the physiological roles of some of them. The plastidial AT1G77590 contributes to the activation of de novo synthesized fatty acids during their exporting from the chloroplast [PMID 12177483]. AT3G05970 and AT5G27600 are peroxisome-localized and are involved in fatty acids β-oxidation (fatty acid β-oxidation II (plant peroxisome)) in the peroxisome [PMID 12366803]. AT1G49430 is required for cutin biosynthesis, where it was shown to activate the cutin monomer 16-hydroxypalmitate [PMID 14973169].
